SOX18: innate immunity interactions
Curated in InnateDB. Organism: Homo sapiens.

- EGR1 interacts with SOX18 (physical association; EGR1 dna, SOX18 dna). electrophoretic mobility supershift assay, epithelial cell, cervical cancer cell line, PMID 20054223